# HDAC1-associated core complex cII

Organism: Homo sapiens

## Subunits
Chromodomain-helicase-DNA-binding protein 3 (CHD3, UniProt Q12873), EC 3.6.4.12. Component of the histone deacetylase NuRD complex which participates in the remodeling of chromatin by deacetylating histones. Required for anchoring centrosomal pericentrin in both interphase and mitosis, for spindle organization and centrosome integrity.
Histone deacetylase 1 (HDAC1, UniProt Q13547), EC 3.5.1.98. Responsible for the deacetylation of lysine residues on the N-terminal part of the core histones (H2A, H2B, H3 and H4). Histone deacetylation gives a tag for epigenetic repression and plays an important role in transcriptional regulation, cell cycle progression and developmental events. Histone deacetylases act via the formation of large multiprotein complexes. Deacetylates SP proteins, SP1 and SP3, and regulates their function. Component of the BRG1-RB1-HDAC1 complex, which negatively regulates the CREST-mediated transcription in resting neurons. Upon calcium stimulation, HDAC1 is released from the complex and CREBBP is recruited, which facilitates transcriptional activation. Deacetylates TSHZ3 and regulates its transcriptional repressor activity. Deacetylates 'Lys-310' in RELA and thereby inhibits the transcriptional activity of NF-kappa-B. Deacetylates NR1D2 and abrogates the effect of KAT5-mediated relieving of NR1D2 transcription repression activity. Component of a RCOR/GFI/KDM1A/HDAC complex that suppresses, via histone deacetylase (HDAC) recruitment, a number of genes implicated in multilineage blood cell development. Involved in CIART-mediated transcriptional repression of the circadian transcriptional activator: CLOCK-ARNTL/BMAL1 heterodimer. Required for the transcriptional repression of circadian target genes, such as PER1, mediated by the large PER complex or CRY1 through histone deacetylation.
Methyl-CpG-binding domain protein 2 (MBD2, UniProt Q9UBB5). Binds CpG islands in promoters where the DNA is methylated at position 5 of cytosine within CpG dinucleotides. Binds hemi-methylated DNA as well. Recruits histone deacetylases and DNA methyltransferases. Acts as transcriptional repressor and plays a role in gene silencing. Isoform 1 may enhance the activation of some unmethylated cAMP-responsive promoters. Reports about DNA demethylase activity of isoform 2 are contradictory
Methyl-CpG-binding domain protein 3 (MBD3, UniProt O95983). Acts as transcriptional repressor and plays a role in gene silencing. Does not bind to DNA by itself (PubMed:12124384). Binds to DNA with a preference for sites containing methylated CpG dinucleotides (in vitro). Binds to a lesser degree DNA containing unmethylated CpG dinucleotides (PubMed:24307175). Recruits histone deacetylases and DNA methyltransferases.
Metastasis-associated protein MTA2 (MTA2, UniProt O94776). May be involved in the regulation of gene expression as repressor and activator. The repression might be related to covalent modification of histone proteins.
Histone-binding protein RBBP4 (RBBP4, UniProt Q09028). Core histone-binding subunit that may target chromatin assembly factors, chromatin remodeling factors and histone deacetylases to their histone substrates in a manner that is regulated by nucleosomal DNA. Component of several complexes which regulate chromatin metabolism. These include the chromatin assembly factor 1 (CAF-1) complex, which is required for chromatin assembly following DNA replication and DNA repair; the core histone deacetylase (HDAC) complex, which promotes histone deacetylation and consequent transcriptional repression; the nucleosome remodeling and histone deacetylase complex (the NuRD complex), which promotes transcriptional repression by histone deacetylation and nucleosome remodeling; the PRC2/EED-EZH2 complex, which promotes repression of homeotic genes during development; and the NURF (nucleosome remodeling factor) complex.
Histone-binding protein RBBP7 (RBBP7, UniProt Q16576). Core histone-binding subunit that may target chromatin remodeling factors, histone acetyltransferases and histone deacetylases to their histone substrates in a manner that is regulated by nucleosomal DNA. Component of several complexes which regulate chromatin metabolism. These include the type B histone acetyltransferase (HAT) complex, which is required for chromatin assembly following DNA replication; the core histone deacetylase (HDAC) complex, which promotes histone deacetylation and consequent transcriptional repression; the nucleosome remodeling and histone deacetylase complex (the NuRD complex), which promotes transcriptional repression by histone deacetylation and nucleosome remodeling; and the PRC2/EED-EZH2 complex, which promotes repression of homeotic genes during development; and the NURF (nucleosome remodeling factor) complex.
REST corepressor 1 (RCOR1, UniProt Q9UKL0). Essential component of the BHC complex, a corepressor complex that represses transcription of neuron-specific genes in non-neuronal cells. The BHC complex is recruited at RE1/NRSE sites by REST and acts by deacetylating and demethylating specific sites on histones, thereby acting as a chromatin modifier. In the BHC complex, it serves as a molecular beacon for the recruitment of molecular machinery, including MeCP2 and SUV39H1, that imposes silencing across a chromosomal interval. Plays a central role in demethylation of Lys-4 of histone H3 by promoting demethylase activity of KDM1A on core histones and nucleosomal substrates. It also protects KDM1A from the proteasome. Component of a RCOR/GFI/KDM1A/HDAC complex that suppresses, via histone deacetylase (HDAC) recruitment, a number of genes implicated in multilineage blood cell development and controls hematopoietic differentiation.